Cep41 (MGI:MGI:1891414)
GO-CAM causal activity model. Organism: Mus musculus.

Annotated activities:
- Cep41 has no recorded molecular function [GO_REF:0000015]
Other statements:
- Cep41 (located in cilium) [PMID 22326026]